Enzyme: protein-Npi-phosphohistidine---D-sorbitol phosphotransferase
EC 2.7.1.198
Class: Transferases > Transferring phosphorus-containing groups > Phosphotransferases with an alcohol group as acceptor
Systematic name: protein-Npi-phospho-L-histidine:D-sorbitol Npi-phosphotransferase
Also called: srlABE (gene names); D-sorbitol PTS permease; sorbitol PTS permease; glucitol PTS permease; EIIGut; Enzyme IIGut

Reaction
  [protein]-Npi-phospho-L-histidine + D-sorbitol[side 1] = [protein]-L-histidine + D-sorbitol 6-phosphate[side 2]

Reactions in KEGG
  Protein N(pi)-phospho-L-histidine + D-Sorbitol <=> Protein histidine + Sorbitol 6-phosphate (R05820)

Substrates
  [protein]-Npi-phospho-L-histidine; D-sorbitol[side 1]

Products
  [protein]-L-histidine; D-sorbitol 6-phosphate[side 2]

Pathways
  Fructose and mannose metabolism (map00051)
  Metabolic pathways (map01100)

Comment
  This enzyme is a component (known as enzyme II) of a phosphoenolpyruvate (PEP)-dependent, sugar transporting phosphotransferase system (PTS). The system, which is found only in prokaryotes, simultaneously transports its substrate from the periplasm or extracellular space into the cytoplasm and phosphorylates it. The phosphate donor, which is shared among the different systems, is a phospho-carrier protein of low molecular mass that has been phosphorylated by EC 2.7.3.9 (phosphoenolpyruvate---protein phosphotransferase). Enzyme II, on the other hand, is specific for a particular substrate, although in some cases alternative substrates can be transported with lower efficiency. The reaction involves a successive transfer of the phosphate group to several amino acids within the enzyme before the final transfer to the substrate.

Orthologs
  glucitol/sorbitol PTS system EIIA component (srlB, K02781): E. coli srlB
  glucitol/sorbitol PTS system EIIB component (srlE, K02782): E. coli srlE

History
  EC 2.7.1.198 created 1972 as EC 2.7.1.69, part transferred 2016 to EC 2.7.1.198

References
  Lengeler J. Nature and properties of hexitol transport systems in Escherichia coli. J Bacteriol 124:39-47 (1975) PMID:1100608
  Reizer J et al. Proposed topology of the glucitol permeases of Escherichia coli and Clostridium acetobutylicum. Curr Microbiol 33:331-3 (1996) PMID:8875915
